Reaction: NAD+ + (-)-trans-Isopiperitenol <-> NADH + H+ + (-)-Isopiperitenone (SABIO-RK)
Pathways: Biosynthesis of secondary metabolites; Monoterpenoid biosynthesis
KEGG Reaction: R03261